Pathway: L-kynurenine degradation
Organism: Chaetomium globosum (strain ATCC 6205 / CBS 148.51 / DSM 1962 / NBRC 6347 / NRRL 1970) (Soil fungus)

Class: Amino-acid degradation

Sub-pathway: L-alanine and anthranilate from L-kynurenine
Step 1 of 1: Kynureninase 1, gene BNA5-1, UniProt Q2H9P7, EC 3.7.1.3
  L-kynurenine + H2O = anthranilate + L-alanine + H(+) [RHEA:16813]
  3-hydroxy-L-kynurenine + H2O = 3-hydroxyanthranilate + L-alanine + H(+) [RHEA:25143]
  Cofactors: pyridoxal 5'-phosphate
  Location: Cytoplasm
  Function: Catalyzes the cleavage of L-kynurenine (L-Kyn) and L-3-hydroxykynurenine (L-3OHKyn) into anthranilic acid (AA) and 3-hydroxyanthranilic acid (3-OHAA), respectively.
  Evidence for the pathway: by sequence model
Step 1 of 1: Kynureninase 2, gene BNA5-2, UniProt Q2H7G2, EC 3.7.1.3
  L-kynurenine + H2O = anthranilate + L-alanine + H(+) [RHEA:16813]
  3-hydroxy-L-kynurenine + H2O = 3-hydroxyanthranilate + L-alanine + H(+) [RHEA:25143]
  Cofactors: pyridoxal 5'-phosphate
  Location: Cytoplasm
  Function: Catalyzes the cleavage of L-kynurenine (L-Kyn) and L-3-hydroxykynurenine (L-3OHKyn) into anthranilic acid (AA) and 3-hydroxyanthranilic acid (3-OHAA), respectively.
  Evidence for the pathway: by sequence model
